Pathway figure: Molecular mechanisms and key regulators of lipid peroxidation and ferroptosis
Paper: Potential role of AhR in ischemia-reperfusion injury and cancers: Focus on ferroptosis and lipid peroxidation signaling pathways (Review). Zhihong Liao, et al. Int J Mol Med. 2025 Oct;56(4). PMC12339175, F1
Automatic matches of the figure's words to Homo sapiens gene names (unchecked): HMOX1, GSS, GPX4

Caption: Molecular mechanisms and key regulators of lipid peroxidation and ferroptosis. The initiation of ferroptosis is primarily driven by the accumulation of labile iron pools within cells, which originates from two main sources: Iron uptake mediated by transferrin receptor 1 and free iron release during heme metabolism catalyzed by heme oxygenase 1. In normal cells, free iron, polyunsaturated fatty acids, and ROS generate lipid hydroperoxides via the Fenton reaction. This process is predominantly modulated by GSH-dependent and non-GSH-dependent intracellular antioxidant systems. The GSH-dependent system facilitates the uptake of cystine, an essential precursor for reduced glutathione, through the SLC7A11/SLC3A2 isodimer, and subsequently consumes reduced GSH via GPX to detoxify lipid peroxides. FSP1, also known as AIFM2 or AMID, represents a recently identified core inhibitor of ferroptosis. It regulates the redox cycle of coenzyme Q10 through pathways independent of GSH and GPX4, thereby forming a secondary defense mechanism against lipid peroxidation. ATF4 and NRF2 function as the core transcription factors enabling cells to respond to oxidative stress and metabolic imbalance. Both ATF4 and NRF2 inhibit lipid peroxidation and confer resistance to ferroptosis by regulating distinct target gene networks. ROS, reactive oxygen species; GSH, glutathione; SLC7A11, solute carrier family 7 member 11; GPX, glutathione peroxidase; FSP1, ferroptosis suppressor protein 1; ATF4, activating transcription factor 4; NRF2, nuclear factor erythroid 2-related factor 2; CoQ10, coenzyme Q10; NADP+, nicotinamide adenine dinucleotide phosphate; PUFA, polyunsaturated fatty acid; MDA, malondialdehyde; 4-HNE, 4-hydroxynonenal; ARE, antioxidant response element
